Organism: Schizosaccharomyces pombe
Source: Gene Ontology annotations (PomBase)

Targets (1):
- sty1 (SPAC24B11.06c), mitogen-activated protein kinase Sty1: target of MAP kinase serine/threonine phosphatase activity, direct assay, during or as part of negative regulation of stress-activated MAPK cascade, PMID 10398679

Protein: ptc1
Regulator gene: SPCC4F11.02, serine/threonine protein phosphatase PP2C catalytic subunit Ptc1
